dimethylglycine oxidase
Rhea reaction RHEA:45756

Enzyme classification: EC 1.5.3.10, dimethylglycine oxidase
Equation: N,N-dimethylglycine + (6S)-5,6,7,8-tetrahydrofolate + O2 = sarcosine + (6R)-5,10-methylene-5,6,7,8-tetrahydrofolate + H2O2
Left side:
- N,N-dimethylglycine [N,N-dimethylglycine zwitterion]: CHEBI:58251; formula C4H9NO2, charge 0; SMILES C[NH+](C)CC(=O)[O-]
- (6S)-5,6,7,8-tetrahydrofolate [(6S)-5,6,7,8-tetrahydrofolate(2−)]: CHEBI:57453; formula C19H21N7O6, charge -2; SMILES Nc1nc2c(c(=O)[nH]1)N[C@@H](CNc1ccc(C(=O)N[C@@H](CCC(=O)[O-])C(=O)[O-])cc1)CN2
- O2 [dioxygen]: CHEBI:15379; formula O2, charge 0; SMILES O=O
Right side:
- sarcosine [sarcosine zwitterion]: CHEBI:57433; formula C3H7NO2, charge 0; SMILES C[NH2+]CC(=O)[O-]
- (6R)-5,10-methylene-5,6,7,8-tetrahydrofolate [(6R)-5,10-methylenetetrahydrofolate(2−)]: CHEBI:15636; formula C20H21N7O6, charge -2; SMILES Nc1nc2c(c(=O)[nH]1)N1CN(c3ccc(C(=O)N[C@@H](CCC(=O)[O-])C(=O)[O-])cc3)C[C@H]1CN2
- H2O2 [hydrogen peroxide]: CHEBI:16240; formula H2O2, charge 0; SMILES OO
Reaction SMILES (left to right): C[NH+](C)CC(=O)[O-].NC1=NC2=C(N[C@@H](CNC3=CC=C(C(=O)N[C@@H](CCC(=O)[O-])C(=O)[O-])C=C3)CN2)C(=O)N1.O=O>>C[NH2+]CC(=O)[O-].[H][C@]12CNC3=C(C(=O)NC(N)=N3)N1CN(C1=CC=C(C(=O)N[C@@H](CCC(=O)[O-])C(=O)[O-])C=C1)C2.[H]OO[H]
Status: approved, chemically balanced.
Cross-references: MetaCyc RXN-22706

Enzymes curated in Swiss-Prot (1 proteins, 1 organisms):
- Arthrobacter globiformis: dmg, Dimethylglycine oxidase (Q9AGP8; experimental; PMID:11422368)

Literature: PMID:19369258, PMID:6964976, PMID:11926836, PMID:21188587, PMID:12912903, PMID:11422368
